Ligand: 5alphaP (made or released through DHRS9)
Organism: Homo sapiens

Receptors in cell-cell communication lists:
PGR (Progesterone receptor): listed by CellChatDB v2; 5alphaP signalling; non-protein signaling